Pathway: D-glycero-D-manno-heptose 7-phosphate biosynthesis
Organism: Neisseria meningitidis serogroup B (strain ATCC BAA-335 / MC58)

Class: Carbohydrate biosynthesis

Sub-pathway: D-glycero-alpha-D-manno-heptose 7-phosphate and D-glycero-beta-D-manno-heptose 7-phosphate from sedoheptulose 7-phosphate
Step 1 of 1: Phosphoheptose isomerase, gene gmhA (NMB2090), UniProt P0A0Y6, EC 5.3.1.28
  2 D-sedoheptulose 7-phosphate = D-glycero-alpha-D-manno-heptose 7-phosphate + D-glycero-beta-D-manno-heptose 7-phosphate [RHEA:27489]
  Cofactors: Zn(2+)
  Location: Cytoplasm
  Evidence for the pathway: by sequence model
